A compound

Properties:
* Formula: C23H28O10
* Exact mass: 464.1682
* Mol weight: 464.46

Classification:
* Phytochemical compounds > Terpenoids > Sesquiterpenoids (C15) > Germacrenes

Name of this compound: Glaucolide A
KEGG compound C09463

Cross-references:
* CAS: 11091-29-5
* PubChem: 11654
* ChEBI: 5374
* KNApSAcK: C00003290
* J-GLOBAL: J14.584J
